iKS1317 (BioModels BIOMD0000001087): Riboflavin metabolism
Organism: an unnamed organism
12 reactions and 11 genes.
The model assigns no subsystems; reactions are grouped by the KEGG pathway of their KEGG reaction, so a group may be only a fragment of its pathway.

1. 3,4-Dihydroxy-2-butanone-4-phosphate synthase, EC 4.1.99.12
   D-Ribulose 5-phosphate -> 3,4-dihydroxy-2-butanone 4-phosphate + Formate + H+  (cytoplasm)
   Genes: SCO1441
   KEGG R07281; MetaNetX MNXR68263

2. riboflavin synthase, EC 2.5.1.78
   4-(1-D-Ribitylamino)-5-aminouracil + 3,4-dihydroxy-2-butanone 4-phosphate -> 6,7-Dimethyl-8-(1-D-ribityl)lumazine + 2 H2O + Phosphate  (cytoplasm)
   Genes: ribH [SCO1440]
   KEGG R04457; MetaNetX MNXR81669

3. riboflavin synthase, EC 2.5.1.9
   2 6,7-Dimethyl-8-(1-D-ribityl)lumazine -> 4-(1-D-Ribitylamino)-5-aminouracil + Riboflavin  (cytoplasm)
   Genes: SC6D7A.06c [SCO1443]
   Rhea 20775; KEGG R00066; MetaNetX MNXR81670

4. riboflavin kinase, EC 2.7.1.26
   ATP + Riboflavin -> ADP + FMN + H+  (cytoplasm)
   Genes: SCO5711
   Rhea 14360; KEGG R00549; MetaNetX MNXR81668

5. FMN adenylyltransferase, EC 2.7.7.2
   ATP + FMN + H+ -> FAD + Diphosphate  (cytoplasm)
   Genes: SCO5711
   Rhea 17240; KEGG R00161; MetaNetX MNXR454

6. FMN reductase, EC 1.5.1.42
   FMN + H+ + NADH -> Reduced FMN + NAD+  (cytoplasm)
   Genes: SCE15.12c [SCO3295]
   Rhea 21623; KEGG R05705; MetaNetX MNXR454

7. FMN reductase, EC 1.5.1.38
   FMN + H+ + NADPH -> Reduced FMN + NADP+  (cytoplasm)
   Genes: SCE15.12c [SCO3295] or SCBAC1A6.26c [SCO6102]
   Rhea 50759; KEGG R05706; MetaNetX MNXR463

8. FAD reductase, EC 1.5.1.45
   FAD + H+ + NADPH -> FADH2 + NADP+  (cytoplasm)
   Genes: SCBAC1A6.26c [SCO6102]
   Rhea 30154; KEGG R09520; MetaNetX MNXR81537

9. GTP cyclohydrolase II (25drapp), EC 3.5.4.25
   GTP + 3 H2O -> 2,5-Diamino-6-(ribosylamino)-4-(3H)-pyrimidinone 5'-phosphate + Formate + 2 H+ + Diphosphate  (cytoplasm)
   Genes: SCO1441 or ribA [SCO2687] or SCO6655
   Rhea 23707; KEGG R00425; MetaNetX MNXR484

10. diaminohydroxyphosphoribosylaminopryrimidine deaminase (25drapp), EC 3.5.4.26
   2,5-Diamino-6-(ribosylamino)-4-(3H)-pyrimidinone 5'-phosphate + H2O + H+ -> 5-Amino-6-(5'-phosphoribosylamino)uracil + Ammonium  (cytoplasm)
   Genes: SCO2688
   Rhea 21871; KEGG R03459; MetaNetX MNXR81475

11. 5-amino-6-(5-phosphoribosylamino)uracil reductase, EC 1.1.1.193
   5-Amino-6-(5'-phosphoribosylamino)uracil + H+ + NADPH -> 5-Amino-6-(5'-phosphoribitylamino)uracil + NADP+  (cytoplasm)
   Genes: SCO2688 or SC9B1.05 [SCO6058] or SCD17.10 [SCO4106]
   Rhea 17848; KEGG R03458; MetaNetX MNXR348

12. pyrimidine phosphatase, EC 3.1.3.-
   5-Amino-6-(5'-phosphoribitylamino)uracil + H2O -> 4-(1-D-Ribitylamino)-5-aminouracil + Phosphate  (cytoplasm)
   Rhea 25200; KEGG R07280; MetaNetX MNXR660